Organism: Lysinibacillus sphaericus (strain C3-41)

Sub-pathway: S-methyl-5-thio-alpha-D-ribose 1-phosphate from S-methyl-5'-thioadenosine (hydrolase route)
Step 1 of 2: 5'-methylthioadenosine/S-adenosylhomocysteine nucleosidase, gene mtnN (Bsph_3858), UniProt B1HUJ1, EC 3.2.2.9
  S-adenosyl-L-homocysteine + H2O = S-(5-deoxy-D-ribos-5-yl)-L-homocysteine + adenine [RHEA:17805]
  S-methyl-5'-thioadenosine + H2O = 5-(methylsulfanyl)-D-ribose + adenine [RHEA:13617]
  5'-deoxyadenosine + H2O => 5-deoxy-D-ribose + adenine [RHEA:29859]
  Evidence for the pathway: by sequence model

Sub-pathway: L-methionine from S-methyl-5-thio-alpha-D-ribose 1-phosphate
Step 4 of 6: 2-hydroxy-3-keto-5-methylthiopentenyl-1-phosphate phosphatase, gene mtnX (Bsph_4351), UniProt B1HYT5, EC 3.1.3.87
  2-hydroxy-5-methylsulfanyl-3-oxopent-1-enyl phosphate + H2O = 1,2-dihydroxy-5-(methylsulfanyl)pent-1-en-3-one + phosphate [RHEA:14481]
  Evidence for the pathway: by sequence model

Pathway: L-methionine biosynthesis via salvage pathway (amino-acid biosynthesis) in Lysinibacillus sphaericus (strain C3-41).
